RPN1
Organism: Homo sapiens
Identifier: P04843
Protein name: Dolichyl-diphosphooligosaccharide--protein glycosyltransferase subunit 1

Regulation collected from pathway and interaction resources:
ASB11 (Ankyrin repeat and SOCS box protein 11) inhibits RPN1 [SIGNOR; PMID 24337577]
Signalling regulators without a cited paper, each activates RPN1: SEC11A, SEC11C, SPCS1, SPCS2, SPCS3, SRPRA, SRPRB [Wang]
AR (Androgen receptor) regulates transcription of RPN1 [HTRIdb; PMID 20610535]
Binding partners, no direction known: DDOST [HINT, SPIKE, Wang; PMID 31831667, 35271311, 36697828, 38670073, 16713569]; DPF1 [HPRD, SPIKE; PMID 16169070, 16713569]; MLEC [HINT, IntAct; PMID 31831667, 35271311, 30021884]; RAD23A [HPRD, SPIKE; PMID 12200120, 16713569]; RBBP4 [HPRD, SPIKE; PMID 16169070, 16713569]; RPN2 [HINT, Wang; PMID 31831667, 33961781, 35271311, 36697828, 38670073]; SGTA [HuRI, IntAct; PMID 25416956, 31515488, 32296183]; SIGIRR [HPRD, SPIKE; PMID 16169070, 17145710]; STT3B [HINT, IntAct; PMID 19167329, 31831667, 35271311, 30021884]; UBQLN2 [HPRD, SPIKE; PMID 12200120, 16713569]; UBQLN4 [HPRD, SPIKE; PMID 16713569]; WSB2 [HPRD, SPIKE; PMID 16169070, 16713569]

Intercellular roles and location: cell surface, intracellular, plasma membrane transmembrane, transmembrane